tetrahydroanabasine + acetyl-CoA = ammodendrine + CoA
Rhea reaction RHEA:77475

Left side:
- tetrahydroanabasine [tetrahydroanabasine(1+)]: CHEBI:197286; formula C10H19N2, charge 1; SMILES C1=NCCCC1C1CCCC[NH2+]1
- acetyl-CoA [acetyl-CoA(4−)]: CHEBI:57288; formula C23H34N7O17P3S, charge -4; SMILES CC(=O)SCCNC(=O)CCNC(=O)[C@H](O)C(C)(C)COP(=O)([O-])OP(=O)([O-])OC[C@H]1O[C@@H](n2cnc3c(N)ncnc32)[C@H](O)[C@@H]1OP(=O)([O-])[O-]
Right side:
- ammodendrine [ammodendrine(1+)]: CHEBI:197287; formula C12H21N2O, charge 1; SMILES CC(=O)N1C=C(C2CCCC[NH2+]2)CCC1
- CoA [coenzyme A(4−)]: CHEBI:57287; formula C21H32N7O16P3S, charge -4; SMILES CC(C)(COP(=O)([O-])OP(=O)([O-])OC[C@H]1O[C@@H](n2cnc3c(N)ncnc32)[C@H](O)[C@@H]1OP(=O)([O-])[O-])[C@@H](O)C(=O)NCCC(=O)NCCS
Reaction SMILES (left to right): C1=NCCCC1C1CCCC[NH2+]1.CC(=O)SCCNC(=O)CCNC(=O)[C@H](O)C(C)(C)COP(=O)([O-])OP(=O)([O-])OC[C@H]1O[C@@H](N2C=NC3=C2N=CN=C3N)[C@H](O)[C@@H]1OP(=O)([O-])[O-]>>CC(=O)N1C=C(C2CCCC[NH2+]2)CCC1.CC(C)(COP(=O)([O-])OP(=O)([O-])OC[C@H]1O[C@@H](N2C=NC3=C2N=CN=C3N)[C@H](O)[C@@H]1OP(=O)([O-])[O-])[C@@H](O)C(=O)NCCC(=O)NCCS
Status: approved, chemically balanced.

Enzymes curated in Swiss-Prot (2 proteins, 2 organisms):
- Lupinus albus (White lupine) (Lupinus termis): Tetrahydroanabasine acetyltransferase (P0DO65; physiological direction left-to-right; experimental; PMID:37540741)
- Lupinus angustifolius (Narrow-leaved blue lupine): TanjilG_21586, Tetrahydroanabasine acetyltransferase (A0A4P1QUJ3; physiological direction left-to-right; experimental; PMID:37540741)

Literature: PMID:37540741
